Curated chemical-gene interactions, Comparative Toxicogenomics Database
Organism: Rattus norvegicus

Interactions in context:
- [the compound binds to and affects the activity of ASIC1 protein] which results in increased secretion of Adenosine Triphosphate (PMID 19860742)
- [the compound binds to and affects the activity of ASIC2 protein] which results in increased secretion of Adenosine Triphosphate (PMID 19860742)
- [the compound binds to and affects the activity of ASIC3 protein] which results in increased secretion of Adenosine Triphosphate (PMID 19860742)
- CALCA protein affects the secretion of the compound (PMID 19296048)
- CXCL8 protein inhibits the reaction [GAST protein results in increased secretion of the compound] (PMID 16378173)
- GAST protein modified form results in increased secretion of the compound (PMID 2470453)
- GAST protein results in increased secretion of the compound (PMID 16838121)
- Impromidine promotes the reaction [GAST protein modified form results in increased secretion of the compound] (PMID 2470453)
- Ranitidine inhibits the reaction [GAST protein modified form results in increased secretion of the compound] (PMID 2470453)
- Famotidine inhibits the reaction [GHRL protein results in increased secretion of the compound] (PMID 16838121)
- GHRL protein results in increased secretion of the compound (PMID 16838121)
- Histamine affects the reaction [GHRL protein results in increased secretion of the compound] (PMID 16838121)
- [SC 560 binds to and results in decreased activity of PTGS1 protein] promotes the reaction [Histamine results in increased secretion of the compound] (PMID 16299412)
- [SC 560 binds to and results in decreased activity of PTGS1 protein] promotes the reaction [Pentagastrin results in increased secretion of the compound] (PMID 16299412)
- the compound promotes the reaction [SLC52A3 protein results in increased transport of Riboflavin] (PMID 19122205)

Effects on cell and tissue processes:
- the compound results in increased behavioral response to chemical pain, in Foot (PMID 27899695)
- zeta-inhibitory peptide inhibits the reaction [the compound results in increased behavioral response to chemical pain], in Foot (PMID 27899695)
- the compound promotes the reaction [Amiloride results in increased regulation of cell size], in Duodenum, Enterocytes (PMID 9782527)

Compound: Acids (MeSH D000143)
